A human disease entry

Pathogens
* Streptococcus pyogenes

Drugs
* Ceftibuten hydrate
* Cefdinir monohydrate
* Cefditoren pivoxil
* Clarithromycin

Name of this disease: Group A streptococcal pharyngitis
KEGG disease H01424
Also called: Group A streptococcal tonsillitis; Group A streptococcal pharyngotonsillitis
Category: Infectious disease

Group A streptococcal pharyngitis is an acute infection of the oropharynx and/or nasopharynx that is caused by group A streptococcus (Streptococcus pyogenes). Group A streptococcus is responsible for 5-15% of cases of pharyngitis in adults and 20-30% of cases in children, and is the most common cause of bacterial pharyngitis. The disorder is primarily a disease of children between 5 and 15 years of age, and, in temperate climates, it usually occurs in the winter and early spring. The onset of symptoms in patients is often abrupt. In addition to throat pain, symptoms may include fever, chills, malaise, headache, and particularly in younger children abdominal pain, nausea, and vomiting. Cough, coryza, and conjunctivitis are not typical symptoms of streptococcal pharyngitis, and, if present, they suggest an alternative cause such as a viral infection. In most persons, fever resolves within 3-5 days, and throat pain resolves within 1 week, even without specific treatment. Antibiotic treatment reduces the risk of subsequent development of acute rheumatic fever and suppurative complications.

Parent group
* Streptococcal infection

Classification
* Infectious diseases > Bacterial infections > Infections caused by Gram-positive bacteria
* Human diseases in ICD-11 classification > 01 Certain infectious or parasitic diseases > Certain staphylococcal or streptococcal diseases > 1B51  Streptococcal pharyngitis

Cross-references
* ICD-11: 1B51
* ICD-10: J02.0

References
* Bisno AL et al. Practice guidelines for the diagnosis and management of group A streptococcal pharyngitis. Infectious Diseases Society of America. Clin Infect Dis 35:113-25 (2002) doi:10.1086/340949
* Wessels MR. Clinical practice. Streptococcal pharyngitis. N Engl J Med 364:648-55 (2011) PMID:21323542 [description, drug]
